Curated chemical-gene interactions, Comparative Toxicogenomics Database
Organism: Gallus gallus

Effects on cell and tissue processes:
- the compound inhibits the reaction [perfluorooctane sulfonic acid promotes the reaction [Glutamic Acid results in increased negative regulation of cellular metabolic process]], in Cerebellum, Interneurons, Cells, Cultured (PMID 33497742)
- the compound inhibits the reaction [perfluorooctane sulfonic acid results in increased negative regulation of cellular metabolic process], in Cerebellum, Interneurons, Cells, Cultured (PMID 33497742)
- the compound inhibits the reaction [Persistent Organic Pollutants promotes the reaction [Glutamic Acid results in increased negative regulation of cellular metabolic process]], in Cerebellum, Interneurons, Cells, Cultured (PMID 33497742)
- the compound inhibits the reaction [Persistent Organic Pollutants results in increased negative regulation of cellular metabolic process], in Cerebellum, Interneurons, Cells, Cultured (PMID 33497742)

Compound: CGP 39551 (MeSH C064540)
